MNXR162944: TRNA guanosine34 transglycosylase trnahis

Reaction: L Histidyl tRNA His preQ1 modified (MNXM1094313) + guanine (MNXM733114) = 7-aminomethyl-7-carbaguanine (MNXM1104395) + a tRNAHis (MNXM90878)
Not balanced or not checked.

The same reaction in each source database:
- BiGG TGTASE1 (TRNA guanosine34 transglycosylase trnahis): Guanine + L Histidyl tRNA His  preQ1 modified = 7-aminomethyl-7-deazaguanine + TRNA(His)
